Pathway: eIF5A hypusination
Organism: Aspergillus clavatus (strain ATCC 1007 / CBS 513.65 / DSM 816 / NCTC 3887 / NRRL 1 / QM 1276 / 107)

Class: Protein modification

Member: Deoxyhypusine hydroxylase, gene lia1, UniProt A1CED0, EC 1.14.99.29
  [eIF5A protein]-deoxyhypusine + AH2 + O2 = [eIF5A protein]-hypusine + A + H2O [RHEA:14101]
  Cofactors: Fe(2+)
  Location: Cytoplasm. Nucleus
  Evidence for the pathway: by sequence model
